Data on one enzyme class from the literature (BRENDA)
Reaction: N-acyl-D-mannosamine + NAD+ = N-acyl-D-mannosaminolactone + NADH + H+

Horiuchi, T.; Kurokawa, T. Purification and properties of N-acyl-D-mannosamine dehydrogenase from Flavobacterium sp. 141-8 (1988), J. Biochem., 104, 466-471.
Organisms: Flavobacterium sp., Flavobacterium sp. 141-8
Natural substrates and products: N-acetyl-D-mannosamine + NAD+ -> N-acetyl-D-mannosaminolactone + NADH + H+ (reaction in N-acetyl-D-mannosamine catabolism) [Flavobacterium sp., Flavobacterium sp. 141-8]
Substrates and products: N-acetyl-D-mannosamine + NAD+ => N-acetyl-D-mannosaminolactone + NADH + H+ [Flavobacterium sp., Flavobacterium sp. 141-8]; N-glycolyl-D-mannosamine + NAD+ -> N-glycolyl-D-mannosaminolactone + NADH (oxidation at 62% the rate of N-acetyl-D-mannosamine oxidation) [Flavobacterium sp., Flavobacterium sp. 141-8]
Cofactors: no cofactor: NADP+, ferricyanide, 2,6-dichlorophenolindophenol, phenazine methosulfate [Flavobacterium sp.]; NAD+ (specific for) [Flavobacterium sp.]
Inhibitors (-): AMP (slight inhibition) [Flavobacterium sp.]; Cd2+ (slight inhibition) [Flavobacterium sp.]; Cu2+ (slight inhibition) [Flavobacterium sp.]; Hg2+ (strong inhibitor) [Flavobacterium sp.]; Mn2+ (slight inhibition) [Flavobacterium sp.]; no inhibition with metal-chelating or SH-group-blocking reagents, e.g. EDTA, 2,2'-bipyridyl, 8-hydroxyquinoline, PCMB [Flavobacterium sp.]; Ni2+ (slight inhibition) [Flavobacterium sp.]; SDS (strong inhibitor) [Flavobacterium sp.]; Zn2+ (slight inhibition) [Flavobacterium sp.]
KM: 0.41 mM for NAD+ [Flavobacterium sp.]; 1 mM for N-acetyl-D-mannosamine [Flavobacterium sp.]; 13.3 mM for N-glycolyl-D-mannosamine [Flavobacterium sp.]
Specific activity: 0.13 µmol/min/mg (crude extract) [Flavobacterium sp.]; 340 µmol/min/mg (purified enzyme) [Flavobacterium sp.]
Subunits: tetramer (4 * 29000) [Flavobacterium sp.]
Molecular weight: 27470 Da (calculated from amino acid sequence) [Flavobacterium sp.]; 29000 Da (SDS-PAGE) [Flavobacterium sp.]; 120000 Da (gel filtration) [Flavobacterium sp.]
pH optimum: 8-9.5 [Flavobacterium sp.]
pH range: 6-11.5 [Flavobacterium sp.]
pH stability: 5 (inactivation at 25°C after 16 h, gradually reversed to about 80% of original activity by shifting the pH back to 8.2 and keeping it at room temperature for 36 h) [Flavobacterium sp.]; 7 (and below, more than 70% loss of activity) [Flavobacterium sp.]; 8.5-9.5 (more stable than at pH 8.2 at 45°C, 10 min) [Flavobacterium sp.]
Thermal stability: 25 °C (inactivation at pH 5.0 after 16 h, gradually reversed to about 80% of original activity by shifting the pH back to 8.2 and keeping it at room temperature for 36 h) [Flavobacterium sp.]; 42 °C (and below, stable for at least 10 min) [Flavobacterium sp.]; 50 °C (t1/2: 10 min) [Flavobacterium sp.]; 60 °C (complete inactivation after 10 min) [Flavobacterium sp.]
Stability: inactivated by frequent freezing and thawing [Flavobacterium sp.]
Storage: -20°C, stable for at least several months [Flavobacterium sp.]
Cloning: cloned and expressed under control of a lac-promoter in Escherichia coli JM109, the Escherichia coli transformants JM109(pNAM307) and JM109(pNAM308) show up to 200-fold higher activity than Flavobacterium sp. [Flavobacterium sp.]
Application: analysis (quantitative determination of N-acetylneuraminic acid) [Flavobacterium sp.]

Yamamoto-Otake, H.; Koyama, Y.; Horiuchi, T.; Nakano, E. Cloning, sequencing, and expression of the N-acyl-D-mannosamine dehydrogenase gene from Flavobacterium sp. strain 141-8 in Escherichia coli (1991), Appl. Environ. Microbiol., 57, 1418-1422.
Organisms: Flavobacterium sp.
Natural substrates and products: N-acetyl-D-mannosamine + NAD+ -> N-acetyl-D-mannosaminolactone + NADH + H+
Substrates and products: N-glycolyl-D-mannosamine + NAD+ -> N-glycolyl-D-mannosaminolactone + NADH (oxidation at 62% the rate of N-acetyl-D-mannosamine oxidation)
KM: 0.41 mM for NAD+ (value unchanged by cloning and expression in E. coli JM109); 1 mM for N-acetyl-D-mannosamine (value unchanged by cloning and expression in E. coli JM109)
Specific activity: 545 µmol/min/mg (purified enzyme)
pH optimum: 8.5 (recombinant enzyme)
Purification: purified from Escherichia coli clone

Sola-Carvajal, A.; Gil-Ortiz, F.; Garcia-Carmona, F.; Rubio, V.; Sanchez-Ferrer, A. Crystal structures and functional studies clarify substrate selectivity and catalytic residues for the unique orphan enzyme N-acetyl-D-mannosamine dehydrogenase (2014), Biochem. J., 462, 499-511.
Organisms: Flavobacterium sp., Flavobacterium sp. 141-8
Natural substrates and products: N-acetyl-D-mannosamine + NAD+ -> N-acetyl-D-mannosaminolactone + NADH + H+ (strict selectivity towards N-acetyl-D-mannosamine and NAD+) [Flavobacterium sp., Flavobacterium sp. 141-8]
Cofactors: NAD+ [Flavobacterium sp.]
Function: evolution (the enzyme belongs to the SDR (short-chain dehydrogenase/reductase) superfamily) [Flavobacterium sp.]; catalytic tetrade [Flavobacterium sp.]; physiological function (enzyme NAMDH catalyzes a rare NAD+-dependent oxidation of N-acetyl-D-mannosamine into N-acetylmannosamino-lactone, which spontaneously hydrolyses into N-acetylmannosaminic acid) [Flavobacterium sp.]
Subunits: homotetramer (structure analysis of NAMDH-substrate complexes) [Flavobacterium sp.]
pH optimum: 9.4 [Flavobacterium sp.]
Thermal stability: 64 °C (the enzyme shows a high thermal stability in glycine buffer, Tm = 64°C) [Flavobacterium sp.]
Crystal structure: crystal structures of ligand-free and ManNAc- and NAD+-bound enzyme forms reveal a compact homotetramer having point 222 symmetry, formed by subunits presenting the characteristic SDR alpha3beta7alpha3 sandwich fold. A highly developed C-terminal tail used as a latch connecting nearby subunits stabilizes the tetramer [Flavobacterium sp.]

Enzyme: EC 1.1.1.233: N-acylmannosamine 1-dehydrogenase.
Class: Oxidoreductases > Acting on the CH-OH group of donors > With NAD+ or NADP+ as acceptor
Synonyms: N-acetyl-D-mannosamine dehydrogenase, N-acyl-D-mannosamine dehydrogenase, N-acylmannosamine dehydrogenase, NAM-DH, NAMDH
Horiuchi 1988, Protein: 141-8 [Flavobacterium sp., Flavobacterium sp. 141-8]
Sola-Carvajal 2014, Protein: P22441 (soil bacteroidete) [Flavobacterium sp., Flavobacterium sp. 141-8]
Sola-Carvajal 2014, Names used: N-acetyl-D-mannosamine dehydrogenase [Flavobacterium sp.]; NAMDH [Flavobacterium sp.]